Resveratrol-targeted genes related part of the top three KEGG pathways
Resveratrol Ameliorates Systemic Sclerosis via Suppression of Fibrosis and Inflammation Through Activation of SIRT1/mTOR Signaling. Qicen Yao, et al. Drug Des Devel Ther. 2020;14:5337-5348. PMC7719308, Figure 6

The resveratrol-targeted genes related part of the top three KEGG pathways. (A) Prostate cancer pathway: (1) PI3K-Akt signaling pathway and (2) p53 signaling pathway are involved in the process, resulting in impaired G1/G2 arrest, reduced apoptosis, genomic instability, cell proliferation, survival, tumor growth, cell cycle progression, apoptosis inhibitions. (B) Pathways in cancer: (1) PI3K-Akt signaling pathway and (3) mTOR signaling pathway are involved in the process, resulting in evading apoptosis and proliferation. (C) Glioma pathway: (2) p53 signaling pathway and (3) mTOR pathway are involved in the process, resulting in cell survival, G1/S progression, uncontrolled proliferation, increased survival, and genomic instability.
